Organism: Pseudomonas aeruginosa PAO1
Location: Cytoplasmic
Specific function: GTP binding

Protein: conserved hypothetical protein (PA4673); also called ychF